MNXR143884: reaction in the MetaNetX namespace

Reaction: UDP (MNXM1102128) + myricetin 3-O-gentiobioside (MNXM114709) = UDP-alpha-D-glucose (MNXM1364019) + myricetin 3-O-beta-D-glucoside (MNXM1370599)
Mass and charge balanced.
Compounds:
- UDP (MNXM1102128; chebi:58223), C9H11N2O12P2, charge -3, SMILES O=C1C=CN([C@@H]2O[C@H](COP(=O)([O-])OP(=O)([O-])[O-])[C@@H](O)[C@H]2O)C(=O)N1
- myricetin 3-O-gentiobioside (MNXM114709; metacycM:CPD-14844), C27H30O18, charge 0, SMILES O=C1C(O[C@@H]2O[C@H](CO[C@@H]3O[C@H](CO)[C@@H](O)[C@H](O)[C@H]3O)[C@@H](O)[C@H](O)[C@H]2O)=C(C2=CC(O)=C(O)C(O)=C2)OC2=C1C(O)=CC(O)=C2
- UDP-alpha-D-glucose (MNXM1364019; chebi:58885), C15H22N2O17P2, charge -2, SMILES O=C1C=CN([C@@H]2O[C@H](COP(=O)([O-])OP(=O)([O-])O[C@H]3O[C@H](CO)[C@@H](O)[C@H](O)[C@H]3O)[C@@H](O)[C@H]2O)C(=O)N1
- myricetin 3-O-beta-D-glucoside (MNXM1370599; chebi:144444), C21H19O13, charge -1, SMILES O=C1C(O[C@@H]2O[C@H](CO)[C@@H](O)[C@H](O)[C@H]2O)=C(C2=CC(O)=C(O)C(O)=C2)OC2=C1C(O)=CC([O-])=C2
EC numbers: 2.4.1

The same reaction in each source database:
- MetaCyc RXN-13823: UDP-alpha-D-glucose + myricetin 3-O-beta-D-glucoside => myricetin 3-O-gentiobioside + UDP + H+
- ModelSEED rxn45291: UDP-glucose + myricetin 3-O-beta-D-glucoside = UDP + myricetin 3-O-gentiobioside
